Candidate Homo sapiens genes, from OCR of the figure and alias matching: 107966124, CD86, CD9, CD63, CD82, CD81

Caption: Extracellular vesicle biogenesis and cargo. (a) The schematic illustrates the synthesis of EVs (via endosomal sorting complex required for transport (ESCRT) dependent or independent pathway), inside the cell that begins by inward budding of the plasma membrane. Early endosomes formed to take up cytoplasmic cargo that includes biomolecules like DNA, RNA, and proteins that play a role in cell-to-cell communication. Multivesicular bodies, thus, formed containing a wide variety of cellular cargo, soon merge with plasma membrane releasing EVs. Cell-specific surface antigens are known to be tagged along in certain cases while EVs emerge from a cell. (b) The figure depicts the wide array of biomolecular cargo (both internalized and surface bearing) that EVs carry and exploited as markers in the characterization of tumors. Tumor derived EVs bearing numerous markers (as depicted) provide efficient noninvasive ways of LBs that offer real-time monitoring of tumor progression and treatment
Paper: Liquid biopsy: a step closer to transform diagnosis, prognosis and future of cancer treatments. Saife N. Lone, et al. Mol Cancer. 2022;21:79. PMC8932066, F4
Pathway figure: Liquid biopsy: a step closer to transform diagnosis, prognosis and future of cancer treatments
